Category: Asymmetric Septal Hypertrophy
Organism: Homo sapiens
Source: DisGeNet, disease

Members (3):
CAV3, MYH7, MYLK2